Caption: Illustration of MAPK pathway and the role of cisplatin in promoting apoptosis or cell survival. Cisplatin-induced ERK activation phosphorylates p53 which in turn upregulates expression of p21, 45kd-growth arrest and DNA damage (GADD45), and mouse double minute 2 homolog (Mdm2) thereby promoting cell cycle arrest and supporting repair of DNA damage induced by cisplatin. ERK also activates its downstream mediator, RSK which promotes cell survival and metastasis. Cisplatin induced DNA damage activates JNK and p73 and promotes their complex formation and leads to apoptosis. Cisplatin induces stabilization of p18 (Hamlet), a protein regulated by p38 MAPK. This enhances the ability of p53 to interact with and activate pro-apoptotic genes, PUMA and NOXA
Paper: Cisplatin based therapy: the role of the mitogen activated protein kinase signaling pathway. Iman W. Achkar, et al. J Transl Med. 2018;16:96. PMC5896132, F2
Pathway figure: Illustration of MAPK pathway and the role of cisplatin in promoting apoptosis or cell survival
